# 1-O-(1Z-alkenyl)-2-acyl-sn-glycero-3-phospho-N-acylethanolamine

SwissLipids class SLM:000748042.
Synonyms: N-acyl-1-[(1Z)-alkenyl]-2-acyl-sn-glycero-3-phosphoethanolamine(1-)
Parent class: Glycerophosphoethanolamine
Formula: C9H12NO8PR3
SMILES: C(*)(=O)O[C@@H](COP(=O)(OCCNC(*)=O)[O-])CO/C=C\*
ChEBI: CHEBI:140451
Lipid structures in the class: 21168